U3 small nucleolar RNA-associated protein 8
KEGG ortholog K14547
Symbol: UTP8

[Pathways]
* Ribosome biogenesis in eukaryotes (map03008)

[Functional classification]
* KEGG Orthology (KO) > Brite Hierarchies > Protein families: genetic information processing > Ribosome biogenesis
* KEGG Orthology (KO) > Brite Hierarchies > Protein families: genetic information processing > Transfer RNA biogenesis
* Ribosome biogenesis > Eukaryotic type > 90S particles > U3 small nucleolar RNA-associated proteins
* Transfer RNA biogenesis > Eukaryotic type > tRNA transport factors > tRNA export factors

[Genes in model organisms]
* Saccharomyces cerevisiae (budding yeast): UTP8

[References]
* Dragon F et al. A large nucleolar U3 ribonucleoprotein required for 18S ribosomal RNA biogenesis. Nature 417:967-70 (2002) doi:10.1038/nature00769
* Perez-Fernandez J et al. The 90S preribosome is a multimodular structure that is assembled through a hierarchical mechanism. Mol Cell Biol 27:5414-29 (2007) doi:10.1128/MCB.00380-07
* Steiner-Mosonyi M et al. Utp8p is an essential intranuclear component of the nuclear tRNA export machinery of Saccharomyces cerevisiae. J Biol Chem 278:32236-45 (2003) doi:10.1074/jbc.M302779200
